LysR family transcriptional regulator, hydrogen peroxide-inducible genes activator
KEGG ortholog K04761
Symbol: oxyR

[Pathways]
- Biofilm formation - Escherichia coli (map02026)

[Functional classification]
- KEGG Orthology (KO) > Brite Hierarchies > Protein families: genetic information processing > Transcription factors
- Transcription factors > Prokaryotic type > Helix-turn-helix > LysR family

[Genes in model organisms]
- Escherichia coli K-12 MG1655: oxyR
- Pseudomonas aeruginosa PAO1: oxyR

[Cross-references]
- COG: COG0583

[References]
- Christman MF et al. OxyR, a positive regulator of hydrogen peroxide-inducible genes in Escherichia coli and Salmonella typhimurium, is homologous to a family of bacterial regulatory proteins. Proc Natl Acad Sci U S A 86:3484-8 (1989) PMID:2471187
- Zheng M et al. Activation of the OxyR transcription factor by reversible disulfide bond formation. Science 279:1718-21 (1998) PMID:9497290
